Reaction: Malonyl-CoA <-> CO2 + Acetyl-CoA (SABIO-RK)

Bos taurus: malonyl-CoA decarboxylase (EC 4.1.1.9).
  Malonyl-CoA => Acetyl-CoA + CO2; rate law Michaelis-Menten; pH 7, 25 °C; Km(Malonyl-CoA) 0.000146 M, concentration(Phosphate) 0.04 M, Vmax 3.433e-06 katal g^-1, concentration(Malonyl-CoA) 0 to 0.00062 M
  Malonyl-CoA => Acetyl-CoA + CO2; rate law Michaelis-Menten; pH 7, 25 °C; Km(Malonyl-CoA) 6.5e-05 M, concentration(Malonyl-CoA) 0 to 0.00062 M, Vmax 6.433e-07 katal g^-1, concentration(Phosphate) 0.15 M
  Malonyl-CoA => Acetyl-CoA + CO2; rate law Noncompetitive inhibition; pH 7, 25 °C; concentration(Malonyl-CoA) 0 to 0.00062 M, Ki(Acetyl-CoA) 0.00066 M, Vmax 3.433e-06 katal g^-1, concentration(unknown compound) 0.0446 mg/ml
  Malonyl-CoA => CO2 + Acetyl-CoA; rate law Noncompetitive inhibition; pH 7, 25 °C; Ki(Propanoyl-CoA) 0.00028 M, concentration(Propanoyl-CoA) 0 to 0.002 M, concentration(Malonyl-CoA) 0 to 0.00062 M, Vmax 3.433e-06 katal g^-1, concentration(unknown compound) 0.0446 mg/ml
  Malonyl-CoA => Acetyl-CoA + CO2; rate law Noncompetitive inhibition; pH 7, 25 °C; Vmax 3.433e-06 katal g^-1, concentration(Malonyl-CoA) 0 to 0.00062 M, Ki(Palmitoyl-CoA) 2.3e-06 M, concentration(unknown compound) 0.0446 mg/ml
Erwinia carotovora: carboxymethylproline synthase (EC 2.3.1.226), carB (Q9XB60). Source: Carboxymethylproline synthase from Pectobacterium carotorova: a multifaceted member of the crotonase superfamily (PMID 15595850).
  Malonyl-CoA => Acetyl-CoA + CO2; rate law Substrate inhibition; recombinant; pH 8, 22 °C; Km(Malonyl-CoA) 0.0012 ± 0.0003 M, kcat/Km(Malonyl-CoA) 1230 M^-1 s^-1, Ki(Malonyl-CoA) 0.0009 ± 0.0002 M, concentration(Malonyl-CoA) 0.0001 to 0.004 M, kcat 1.5 ± 0.3 s^-1
Homo sapiens: malonyl-CoA decarboxylase (EC 4.1.1.9).
  Malonyl-CoA => Acetyl-CoA + CO2; rate law Michaelis-Menten; recombinant; pH 7.4; Km(Malonyl-CoA) 0.00052 ± 3e-05 M, kcat/Km(Malonyl-CoA) 2.5e+04 ± 1667 M^-1 s^-1, kcat 13 ± 0.3 s^-1, concentration(unknown compound) 5e-09 to 1e-08 M
  Malonyl-CoA => Acetyl-CoA + CO2; rate law Michaelis-Menten; recombinant; pH 7.4; Km(Malonyl-CoA) 0.00036 ± 2e-05 M, kcat/Km(Malonyl-CoA) 5.333e+04 ± 3333 M^-1 s^-1, concentration(unknown compound) 5e-09 to 1e-08 M, kcat 19 ± 0.4 s^-1
Homo sapiens: malonyl-CoA decarboxylase (EC 4.1.1.9), MLYCD (O95822). Source: Structural asymmetry and disulfide bridges among subunits modulate the activity of human malonyl-CoA decarboxylase (PMID 23482565).
  Malonyl-CoA => CO2 + Acetyl-CoA; rate law Hill Cooperativity; recombinant; pH 8.5; S_half(Malonyl-CoA) 0.00083 ± 3e-05 M, kcat 141.2 ± 2.1 s^-1, Hill coefficient(Malonyl-CoA) 1.04 ± 0.02, kcat/S_half(Malonyl-CoA) 0.17 M^-1 s^-1, concentration(Malonyl-CoA) 5e-05 to 0.004 M
  Malonyl-CoA => CO2 + Acetyl-CoA; rate law Hill Cooperativity; recombinant; pH 8.5; concentration(Malonyl-CoA) 5e-05 to 0.004 M, S_half(Malonyl-CoA) 0.00046 ± 4e-05 M, kcat/S_half(Malonyl-CoA) 0.28 M^-1 s^-1, Hill coefficient(Malonyl-CoA) 1.14 ± 0.08, kcat 128.3 ± 4.6 s^-1
  Malonyl-CoA => CO2 + Acetyl-CoA; rate law Hill Cooperativity; recombinant; pH 8.5; kcat 135 ± 4.2 s^-1, kcat/S_half(Malonyl-CoA) 0.32 M^-1 s^-1, Hill coefficient(Malonyl-CoA) 1.28 ± 0.09, S_half(Malonyl-CoA) 0.00042 ± 3e-05 M, concentration(Malonyl-CoA) 5e-05 to 0.004 M
  Malonyl-CoA => Acetyl-CoA + CO2; rate law Hill Cooperativity; recombinant; pH 8.5; concentration(Malonyl-CoA) 5e-05 to 0.004 M, Hill coefficient(Malonyl-CoA) 1.43 ± 0.12, S_half(Malonyl-CoA) 0.00035 ± 3e-05 M, kcat/S_half(Malonyl-CoA) 0.31 M^-1 s^-1, kcat 109.2 ± 3.8 s^-1
  Malonyl-CoA => Acetyl-CoA + CO2
  Malonyl-CoA => CO2 + Acetyl-CoA
Medicago sativa: naringenin-chalcone synthase (EC 2.3.1.74).
  Malonyl-CoA => Acetyl-CoA + CO2; recombinant; pH 7, 25 °C; Km(Malonyl-CoA) 1.91e-05 ± 2.7e-06 M, kcat/Km(Malonyl-CoA) 3570 M^-1 s^-1, concentration(Malonyl-CoA) 2.2e-06 to 0.000422 M, kcat 0.06817 ± 0.0027 s^-1
Medicago sativa: naringenin-chalcone synthase (EC 2.3.1.74), CHS2 (P30074). Source: Dissection of malonyl-coenzyme A decarboxylation from polyketide formation in the reaction mechanism of a plant polyketide synthase (PMID 10653632).
  Malonyl-CoA => Acetyl-CoA + CO2
  Malonyl-CoA => CO2 + Acetyl-CoA
  values for wildtype, pH 7.0, 25.0 °C: Km(Malonyl-CoA) 1.91e-05 M, kcat(Malonyl-CoA) 0.06817 s^-1, kcat/Km(Malonyl-CoA) 3570 M^-1 s^-1
  values for mutant C164A, pH 7.0, 25.0 °C: Km(Malonyl-CoA) 1.85e-05 M, kcat(Malonyl-CoA) 0.006917 s^-1, kcat/Km(Malonyl-CoA) 374 M^-1 s^-1
  values for mutant C164S, pH 7.0, 25.0 °C: Km(Malonyl-CoA) 2.3e-05 M, kcat(Malonyl-CoA) 0.006717 s^-1, kcat/Km(Malonyl-CoA) 292 M^-1 s^-1
  values for mutant F215S, pH 7.0, 25.0 °C: Km(Malonyl-CoA) 5.46e-05 M, kcat(Malonyl-CoA) 0.001247 s^-1, kcat/Km(Malonyl-CoA) 22.8 M^-1 s^-1
  values for mutant F215Y, pH 7.0, 25.0 °C: Km(Malonyl-CoA) 6.36e-05 M, kcat(Malonyl-CoA) 0.00285 s^-1, kcat/Km(Malonyl-CoA) 44.8 M^-1 s^-1
  values for mutant F215W, pH 7.0, 25.0 °C: Km(Malonyl-CoA) 0.000124 M, kcat(Malonyl-CoA) 0.0008217 s^-1, kcat/Km(Malonyl-CoA) 7.9 M^-1 s^-1
  values for mutant H303Q, pH 7.0, 25.0 °C: Km(Malonyl-CoA) 2.52e-05 M, kcat(Malonyl-CoA) 0.01097 s^-1, kcat/Km(Malonyl-CoA) 435 M^-1 s^-1
  values for mutant N336A, pH 7.0, 25.0 °C: Km(Malonyl-CoA) 6.78e-05 M, kcat(Malonyl-CoA) 0.0004817 s^-1, kcat/Km(Malonyl-CoA) 7.1 M^-1 s^-1
  values for mutant N336D, pH 7.0, 25.0 °C: Km(Malonyl-CoA) 0.000159 M, kcat(Malonyl-CoA) 0.0002317 s^-1, kcat/Km(Malonyl-CoA) 1.5 M^-1 s^-1
  values for mutant N336K, pH 7.0, 25.0 °C: Km(Malonyl-CoA) 0.000339 M, kcat(Malonyl-CoA) 0.000225 s^-1, kcat/Km(Malonyl-CoA) 0.7 M^-1 s^-1
Rattus norvegicus: malonyl-CoA decarboxylase (EC 4.1.1.9).
  Malonyl-CoA => Acetyl-CoA + CO2; rate law Michaelis-Menten; pH 7, 25 °C; concentration(Malonyl-CoA) 0 to 0.00062 M, concentration(Phosphate) 0.04 M, Km(Malonyl-CoA) 0.000127 M
  Malonyl-CoA => CO2 + Acetyl-CoA; rate law Michaelis-Menten; pH 7, 25 °C; concentration(Phosphate) 0.1 M, Km(Malonyl-CoA) 9.3e-05 M, concentration(Malonyl-CoA) 0 to 0.00062 M
  Malonyl-CoA => Acetyl-CoA + CO2; rate law Michaelis-Menten; pH 7, 25 °C; Km(Malonyl-CoA) 4.7e-05 M, concentration(Phosphate) 0.2 M, concentration(Malonyl-CoA) 0 to 0.00062 M
  Malonyl-CoA => Acetyl-CoA + CO2; rate law Michaelis-Menten; pH 7, 30 °C; Vmax 1.583e-07 mol s^-1 g^-1, concentration(Malonyl-CoA) 0 to 4e-05 M, concentration(unknown compound) 0.2 to 0.3 mg/ml, Km(Malonyl-CoA) 4.2e-05 M
  Malonyl-CoA => Acetyl-CoA + CO2; rate law Competitive inhibition; pH 7, 30 °C; Km(Malonyl-CoA) 4.2e-05 M, Ki(p-Chloromercuribenzoate) 1.4e-06 M, concentration(Malonyl-CoA) 0 to 4e-05 M, concentration(unknown compound) 0.2 to 0.3 mg/ml, concentration(p-Chloromercuribenzoate) 1.5e-05 M, Vmax 1.583e-07 mol s^-1 g^-1
  Malonyl-CoA => Acetyl-CoA + CO2; rate law Competitive inhibition; pH 7, 30 °C; Km(Malonyl-CoA) 4.2e-05 M, concentration(N-Ethylmaleimide) 0.02 M, Ki(N-Ethylmaleimide) 0.0053 M, concentration(Malonyl-CoA) 0 to 4e-05 M, Vmax 1.583e-07 mol s^-1 g^-1, concentration(unknown compound) 0.2 to 0.3 mg/ml
Rattus norvegicus: malonyl-CoA decarboxylase (EC 4.1.1.9), Mlycd (Q920F5). Source: Purification and properties of malonyl-CoA decarboxylase from rat liver mitochondria and its immunological comparison with the enzymes from rat brain, heart, and mammary gland (PMID 101148).
  Malonyl-CoA => CO2 + Acetyl-CoA; tissue liver; rate law Michaelis-Menten; pH 8, 30 °C; Vmax 0.0003133 mol s^-1 g^-1, concentration(unknown compound) 0.0005 mg/ml, concentration(Malonyl-CoA) 0 to 0.00015 M, Km(Malonyl-CoA) 5.4e-05 M
Rattus norvegicus: malonyl-CoA decarboxylase (EC 4.1.1.9), Mlycd (Q920F5). Source: Rat malonyl-CoA decarboxylase; cloning, expression in E. coli and its biochemical characterization (PMID 12297032).
  Malonyl-CoA => CO2 + Acetyl-CoA; tissue brain; rate law Michaelis-Menten; recombinant; pH 7; Km(Malonyl-CoA) 6.8e-05 M, Vmax 0.00071 mol s^-1 g^-1, concentration(Malonyl-CoA) 0 to 0.0004 M